The Propionicin PLG-1 (Propionicin PLC-1) Family (TC 9.B.66)

Transporter Classification Database family. Class 9: Incompletely Characterized Transport Systems; subclass 9.B: Putative transport proteins. 8 transport systems.

9.B.66.1.1  Propionicin PLG-1, or Pig-1 of 99 aas and 3 TMSs. It is an effective antimicrobial agent against several pathogens when expressed in various lactic acid bacteria (Mohamed and Tahoun 2015).
Example: Pig1 of Propionibacterium thoenii
Protein: I2HA02 - Propionicin PLG-1 - Propionibacterium thoenii - 3 TMS

9.B.66.1.2  Protease-activated antimicrobial peptide,PamA, of 225 aas and 3 TMSs, one N-terminal and two C-terminal.
Example: PamA of Propionibacterium jensenii
Protein: Q8RNX8 - Protease-activated antimicrobial peptide - Propionibacterium jensenii - 3 TMS

9.B.66.1.3  Uncharacterized protein of 183 aas and 1 - 3 TMSs
Example: UP of Devriesea agamarum
Protein: WP_058234776 - WP_058234776.1 hypothetical protein - Devriesea agamarum - 1 TMS

9.B.66.2.1  Uncharacterized protein of 275 aas and 3 TMSs, 1 at the N-terminus and two at the C-terminus.
Example: UP of Nocardia nova

9.B.66.2.2  Uncharacterized protein of 224 aas and 3 TMSs.
Example: UP of Rhodococcus ruber
Protein: M2YEQ4 - Uncharacterized protein - Rhodococcus ruber BKS 20-38 - 3 TMS

9.B.66.2.3  Uncharacterized protein of 199 aas and 3 TMSs.
Example: UP of Rhodococcus triatomae
Protein: M2WWU2 - Membrane protein - Rhodococcus triatomae BKS 15-14 - 3 TMS

9.B.66.2.4  Uncharacterized protein of 240 aas and 2 TMSs.
Example: UP of Nocardia nova
Protein: W5TH97 - Uncharacterized protein - Nocardia nova SH22a - 2 TMS

9.B.66.2.5  Uncharacterized protein of 275 aas and 3 TMSs, 1 at the N-terminus and two at the C-terminus.
Example: UP of Nocardia nova [Bacteria, Actinomycetota]
Protein: W5TXU7 - Uncharacterized protein - Nocardia nova SH22a - 2 TMS